Pathway: gluconeogenesis
Organism: Campylobacter jejuni subsp. jejuni serotype O:2 (strain ATCC 700819 / NCTC 11168)

Class: Carbohydrate biosynthesis

Member: Fructose-1,6-bisphosphatase class 1, gene fbp (Cj0840c), UniProt Q0PA50, EC 3.1.3.11
  beta-D-fructose 1,6-bisphosphate + H2O = beta-D-fructose 6-phosphate + phosphate [RHEA:11064]
  Cofactors: Mg(2+)
  Location: Cytoplasm
  Evidence for the pathway: by sequence model
Member: Phosphoenolpyruvate carboxykinase (ATP), gene pckA (Cj0932c), UniProt Q9PP01, EC 4.1.1.49
  oxaloacetate + ATP = phosphoenolpyruvate + ADP + CO2 [RHEA:18617]
  Cofactors: Mn(2+)
  Location: Cytoplasm
  Function: Involved in the gluconeogenesis. Catalyzes the conversion of oxaloacetate (OAA) to phosphoenolpyruvate (PEP) through direct phosphoryl transfer between the nucleoside triphosphate and OAA.
  Evidence for the pathway: by sequence model
Member: Glucose-6-phosphate isomerase, gene pgi (Cj1535c), UniProt Q9PMD4, EC 5.3.1.9
  alpha-D-glucose 6-phosphate = beta-D-fructose 6-phosphate [RHEA:11816]
  Location: Cytoplasm
  Evidence for the pathway: by sequence model
Member: Triosephosphate isomerase, gene tpiA (Cj1401c), UniProt Q9PMQ6, EC 5.3.1.1
  D-glyceraldehyde 3-phosphate = dihydroxyacetone phosphate [RHEA:18585]
  Location: Cytoplasm
  Evidence for the pathway: by sequence model
